MNXR206326: reaction in the MetaNetX namespace

Reaction: R total 2 position + 1-hexadecanoyl-sn-glycero-3-phosphoethanolamine = 1,2-distearoylphosphatidylethanolamine + H2O
Not balanced or not checked.

The same reaction in each source database:
- VMH PEPALM_HSPLA2: Water + phosphatidylethanolamine => h + R total 2 position + 1-Palmitoylglycerophosphoethanolamine
